PCL8 (SGD:S000006140)
Organism: Saccharomyces cerevisiae S288C
Type: Gene Ontology causal activity model

Annotated activities:
- PCL8 has cyclin-dependent protein serine/threonine kinase regulator activity [PMID 9032248]
- PCL8 acts in negative regulation of glycogen biosynthetic process [PMID 9584169]
Other statements:
- PCL8 (part of cyclin-dependent protein kinase holoenzyme complex) [PMID 11602261]